Benzo(a)pyrene (part 1 of 3)
Danio rerio, Comparative Toxicogenomics Database, MeSH D001564

Benzo(a)pyrene results in decreased expression of mRNA:
- abhd3, abi1b, acanb, acta1a, adamts17, adamts18, adcyap1r1a, add1, add3a, AFDN, aff4, ago4, agrn, ammecr1, ank1a, ank2b, ankrd12, apc2, appa, aqp4, arhgap39, arhgef2b, arid1aa, arnt2, asap1a, atp2b3b, atp2b4, atp9a, baz2a, bcl11ba, bcl9, bicd2b, bltp3a, bmpr2a, bmpr2b, brd2b, bsk146, BSN, ca4a, cacfd1, cacna1aa, cacnb3b, cadm1b, cadm3, ccs, cdc42bpb, cdh22, celf2, cenpa, cep170aa, cfp, chst12a, cita, clip2, clstn1, cmtm4, cnga3a, cntn2, col11a1b, COL12A1, col22a1, col27a1a, col4a1, col4a5, col6a1, col7a1l, col8a2, coro7, CPLX2, crb2b, cry2, ctnnd1, dab1b, dazl, dbpb, dclk1b, dctn1b, ddx4, dhx38, diaph2, dlg5a, dner, dnm1a, dnm1b, dnmt1, dock3, DPYSL2, drl, dscamb, dtnbb, edil3a, efemp2a, EIF4G1, elavl3, elnb, elovl4a, emilin1b, eml4, epha4b, EPHB3, erbb4a, faim2a, fam110d, fam168a, FAT1, fat3a, fat4, fbn3, fermt2, fgfr3, fn1b, fnbp1a, foxn3, foxp4, fstl1b, fzd3a, gabra1, gabra2a, gabrg2, ganabb, gbf1, gdf5, gfi1b, gfod1, glra1, gpm6bb, gpn2, gpr17, gpsm2l, grin2ba, grm3, guca1aa, gucy2d, hapln1a, hbbe1.1, hcfc1b, hcn1, hdac5, hip1, hipk1a, hipk2, hivep2a, hivep3a, hmcn2, hmga2, hspa5, hspg2, hyal4, igdcc3, igf2bp1 (PMID 26001963)
- igf2bp2b, ints6l, irs2b, itgb1a, itgb1b, itsn1, jakmip2, jam3b, jarid2a, jph3b, kat6a, kcnq3, kdm6bb, kif13ba, kif1ab, kif1b, KIF3C, klf1, kmt2a, krt15, KSR1, l1cama, l1camb, LARP4, ldb1b, lingo1a, loxl1, loxl2a, lrp2a, lrp4, lrp5, lrp8, lrrc8aa, lsamp, lzts2a, map1b, map3k10, mapk8ip2, mapre3a, mark1, MAZ, mbnl1, mcm3, mecom, mef2ca, LOC100331115, mgat4a, mink1, mmp24, mn1b, mri1, mrps30, MYADM, mybpc2b, myh9a, myhc4, aspnat, nav3, ncam1a, ncanb, ncoa2, necab2, neurl1aa, nf1a, nfasca, nfat5a, nfia, nfixa, nfixb, NGFR, NHS, nipbla, nkd2b, nlgn1, nlgn2a, nlgn4xb, nlk2, nos1, notch1b, notch3, nova1, nova2, npffr2a, nr1d4a, nrip2, nrp1a, ntrk2b, NYAP2, obscna, oxsr1a, p4ha1a, pacsin1a, palm2akap2, pax6b, PBX1, pcbp3, pcdh2a27, pcdh2a36, pcdh2a39, pcdh2g28, pcdh7b, pcloa, pcsk1, pdgfrb, pdxp, per1b, per2, per3, pgap3, phospho1, pid1, pik3c2b, pik3ca, pik3r2, pip5k1cb, pitpnm2, pkd2, LOC101886810, plxna2, plxna3, plxna4, plxnb3, postna, pou2f1b, ppargc1a, ppm1aa, ppp1r14c, ppp1r9a, ppp3r1a, prkaa2, prkacbb, prom1a, ptch2, ptpra, ptprdb, purbb, pxna, qkia, rab11fip4a, rab3ab, rc3h1a, rem2, robo2, roraa, saga, sbno2a, scamp5a, scarb2a, scn2b, sec24d (PMID 26001963)
- sema3aa, sema3g, sema3gb, sema4ba, sema5ba, septin5b, setbp1, sfxn3, sgsm1a, sipa1, sipa1l1, slc12a1, slc12a10.2, SLC12A5, slc17a6a, slc17a6b, slc1a3b, slc25a37, slc27a4, slc29a1a, slc38a3a, SLC4A10, slc4a1a, slc4a2a, SLC6A11, slc6a17, slc6a1a, slc6a5, slc6a8, slc6a9, slc8a1a, slc8a1b, slit1a, sobpa, socs5a, sox6, sox9a, sox9b, sp4, spag9a, spred2b, sptbn2, sptbn4b, srcap, srgap3, ssh1a, stab2, steap3, strn4, stx1b, stxbp1a, stxbp1b, sv2a, sv2ba, SYNGAP1, synm, syt2a, tagln3a, taok2b, tbc1d9, tbx20, tefb, tenm3, tet1, tet3, tfr1a, tfr1b, TFRC, tgfbr1b, THSD7A, tncb, tnpo2a, tnrc6c1, trim3a, TRIO, ttbk2a, ttll11, ttll7, ubr3, uhrf2, unc13c, unc5b, usp34, vangl2, vezf1b, vps39, wdr4, WIZ, wtip, xpr1b, zbtb18, znf106a, zmiz2, znf319b, znf462, znf574, zswim5 (PMID 26001963)
- guk1b, lin7a, myod1, pak2a, tbx5a, tcerg1a (PMID 22209252)
- dnmt3aa, dnmt3ab, dnmt3bb.2 (PMID 28583304)
- drd4-rs, gucy2f, zc4h2 (PMID 28329817)
- ahrrb (PMID 27283969)
- axin2 (PMID 34597721)
- cyp19a1b (PMID 27633980)
- fosab (PMID 25412620)
- ifng1 (PMID 32054343)
- ptgs2b (PMID 20615557)

Benzo(a)pyrene results in increased expression of mRNA:
- abhd4, aoc1, acox1, ADTRP, agmo, aifm2, akr1a1a, akr1b1.1, aldh2.2, amy2a, anpepb.1, anpeplb, anxa1b, aoc2, aox5, apcs, apoc1, apoda.1, aqp12, aqp8a.1, ass1, atox1, atp6v0e1, bambia, bco1l, btr02, c6ast4, c8g, calhm1a, cant1a, CAPN2, capn3a, caspb, cbr1l, cbx7a, ccdc24, ccl27a, ccr9a, cdx1a, cel.1, CELA1, ces2a, ces3, cgref1, chad, chia.3, ciapin1, cldn15la, cldn15lb, CLDN23, cldne, CLEC4M, cmbl, cox17, cox5aa, cpa1, cpa4, cpa5, cpb1, cpped1, crp3, crtac1a, cryabb, cst3, ctps1b, ctrb.1, ctrl, cyb561a3b, cyb5a, cyp27a1.1, cyp2aa12, cyp2aa7, cyp2n13, cyp2x7, cyp2y3, zgc:165573, dbi, dct, ddt, dguok, dhrs13a.3, dhrs13a.1, dhrs13l1, diabloa, dicp3.1, dlx3b, DNAJA4, dnajb1b, ECM1, egln3, erich1, ethe1, f7, fabp10a, fabp1b.1, fah, faub, fbp1b, fdxacb1, fgf1b, fgf7, fosab, foxq1a, foxq1b, fuca1.1, fut9d, gc, gch2, gldc, gnmt, gpx1b, gpx4a, grhl3, gsr, gsta.1, gsto1, gsto2, gstt1a, habp2, hagh, hamp, hebp2, hgd, hpda, hpdb, hsd11b1la, HSP70, hsp70.2, hsp70.3, hsp70l, hsp90aa1.1, hspb6, htatip2, icn, idh1, ifitm1, IFITM10, il20ra, INPP5K, jun, kcnj1a.1, kcnj1a.2, klf5a, krt1-19d, KRT23, lgals2b, lgals3bp.3, LRAT, MAL, matn3a (PMID 26001963)
- mb, mdh1b, mdp1, mfap4.1, mgrn1a, mgst1.1, mid1ip1a, mpeg1.1, zgc:91968, mrps12, msnb, msraa, msrb1a, mt2, MUC4, myca, ndufv3, nenf, nfe2l1a, nfe2l2b, nox1, ociad2, pcbd1, pde6ha, pgrmc1, phox2bb, pipox, pir, pitpnaa, pkhd1l1.1, pla2g1b, plb1, plekhf1, PLIN4, pmela, pmelb, pmepa1, pmt, pnp4b, pon1, ponzr10, ponzr5, ppl, ppp1r15a, ppt1, prdx1, PRKCD, PRODH, prss1, prxl2b, psph, ptgdsb.1, ptgr1.1, pvalb9, qkia, rassf1, rbp3, rbp5, rcc1l, rdh5, rgra, rgrb, rhcgb, rhcgl1, rida, rlbp1b, rnf183, rpe65a, s100u, sat1a.2, scarb1, scel, selenbp1, selenoj, selenou1b, selenow2b, serpinf2b, slc67a1, slc22a7a, slc25a47a, slc2a11b, slc2a5, slc35d1b, slc37a4a, slc66a1, soul5, sox2, sox3, spam1, spint2, spp1, sqstm1, stoml3b, stra6, styk1b, sult6b1, LOC101886091, taco1, tat, tcn2, tert, timp2b, tm4sf4, tm6sf2b, tmem130, tmem176l.2, tmem176l.4, tnks1bp1, tpmt.1, trim108, tsc22d3, tspo, tstd1, txna, txnipb, tyrp1b, ubald1a, ugt1a1, ugt1ab, ugt1b1, ugt1b4, ugt1b5, ugt5a2, uraha, vgll4b, vtg7, WFDC8, zp2.2 (PMID 26001963)
- actc1a, agr2, aldob, apoa1a, atp1a2a, capzb, cav3, cdc42, cfl1, cmlc1, cops5, ddb2, f11r.1, fpgs, gamt, glrx, gstp1.2, hdac3, hmgb2b, hsdl2, krt18a.1, lyz, mmp13a.1, mmp2, mmp9, mpx, nqo1, pbx1a, pdha1a, per2, postnb, ptgdsb.1, pycard, rbp4, sdhc, selenow1, sqor, tefa, xpc (PMID 22209252)
- cyp2aa1, cyp3a65, cyp3c1, ercc2, msh2, rad23b, rad51, sod1 (PMID 25612249)
- ahr1b, ahr2, ahrra, aip, ncor2, sp1 (PMID 23306105)
- baxa, casp2, casp3a, fas, tnfa, tp53 (PMID 32054343)
- cyp1a, cyp1b1, cyp1c1, cyp1c2, ptgs1, ptgs2b (PMID 19403181)
- f2r, fgb, il6st, jak1 (PMID 26943738)
- cyp1a, sod2 (PMID 34597721)
- cyp19a1b (PMID 15210295)
- ddx4 (PMID 23542452)
- gstp1.1 (PMID 22269188)

Benzo(a)pyrene results in increased methylation of promoter:
- acin1a, adck5, aida, akt1, arl4ca, bgnb, cacna1sa, ccdc149a, ccl25b, clec14a, col5a3b, CSF3, cyth1a, ddb1, dlg2, dnajc28, drd4-rs, dre-mir-184-2, dre-mir-430a-12, dre-mir-430a-13, dre-mir-430a-14, dre-mir-430a-15, dre-mir-430a-18, dre-mir-430a-2, dre-mir-430a-3, dre-mir-430a-4, dre-mir-430a-5, dre-mir-430a-6, dre-mir-430a-8, dre-mir-430b-1, dre-mir-430b-10, dre-mir-430b-11, dre-mir-430b-12, dre-mir-430b-13, dre-mir-430b-14, dre-mir-430b-16, dre-mir-430b-17, dre-mir-430b-18, dre-mir-430b-19, dre-mir-430b-2, dre-mir-430b-3, dre-mir-430b-5, dre-mir-430b-6, dre-mir-430b-7, dre-mir-430b-8, dre-mir-430c-10, dre-mir-430c-11, dre-mir-430c-12, dre-mir-430c-13, dre-mir-430c-14, dre-mir-430c-15, dre-mir-430c-16, dre-mir-430c-17, dre-mir-430c-18, dre-mir-430c-7, dre-mir-430c-8, dre-mir-430c-9, dre-mir-430i-1, dre-mir-430i-2, dre-mir-430i-3, drp2, eed, eeig1b, elovl5, gjb10, gldn, gmfb, gnrhr3, grem1a, gucy2f, ifng1r, kcnj2a, kctd8, krt5, lgals3bp.1, lhfpl2a, mdm4, mid1ip1l, mir135c-1, mir430b-15, mir430c-2, mir430c-3, mir430c-4, mir430c-5, mir430c-6, mir454a, mogat3a, nnr, nphs1, nrxn2b, numbl, nup62l, odad3, or41a3, or71aq2, or90b1, orai1b, otol1a, paip1, papola, pdgfra, phlpp2, ppa1a, pus10, rer1, sat2b, sf3b3, sft2d1, slc12a10.3, sod3a, taar12h, tac1, taldo1, tnks1bp1, ubxn4, xgb (PMID 28329817)

Benzo(a)pyrene results in decreased methylation of promoter:
- akap17a, asphd2, aspn, cdk10, chst2a, col5a3b, commd10, dct, dipk2ab, dlg4b, dnm1a, drc3, elovl7b, erc1a, exd1, exoc8, fosab, fubp3, gper1, gpr39, grid2ipb, gtpbp2b, hapln2, klhl8, limk1a, mbnl3, mir2185-1, mir2185-2, mir2185-3, mrpl20, msi2b, ndufs8a, npsn, pan3, pgam2, phtf2, pot1, prl2, ptpn4a, ptprb, rasgrp4, sema3e, serpinb1l3, spryd4, steap4, tagln, tank, tm4sf4, tnnt1, tubd1, wfikkn1, zbtb14, zc4h2 (PMID 28329817)
- ddx4 (PMID 23542452)

Benzo(a)pyrene affects the splicing of exon:
- als2a, arid1aa, birc6, cd9b, cep44, cep70, chia.4, clta, cmbl, crfb2, eef1g, fryl, herc2, hivep1, huwe1, kmt2bb, kmt2ca, kmt2d, ldb1a, lrp1ab, macf1a, man2a2, mdn1, mtfr1l, mycbp2, myh9b, nap1l4a, ndufb2, neto1, per2, prkdc, rereb, rps19, scap, src, tasor2, ubr4 (PMID 26001963)

Benzo(a)pyrene affects the expression of mRNA:
- cnp, heatr1, kcnj10b (PMID 26001963)
- dnmt3ba, dnmt3bb.1, dnmt3bb.3 (PMID 28583304)

Benzo(a)pyrene results in increased expression of protein:
- appa, dnmt1, dnmt3ab, dnmt3ba (PMID 28329817)
- cyp1a (PMID 20547244)

Benzo(a)pyrene results in increased activity of protein:
- AHR (PMID 34597721)
- cyp1a (PMID 20547244)
- gnmt (PMID 23542452)

Benzo(a)pyrene results in increased cleavage of protein:
- casp3a, casp9 (PMID 34597721)

Benzo(a)pyrene results in increased phosphorylation of protein:
- jun (PMID 26943738)

Interactions in context:
- [Ethanol co-treated with Benzo(a)pyrene] results in decreased expression of AANAT1 mRNA (PMID 35412187)
- [Ethanol co-treated with Benzo(a)pyrene] results in decreased expression of ABCA1B mRNA (PMID 35412187)
- [Ethanol co-treated with Benzo(a)pyrene] results in increased expression of ABCA4B mRNA (PMID 35412187)
- [Ethanol co-treated with Benzo(a)pyrene] results in increased expression of ABCA7 mRNA (PMID 35412187)
- [Ethanol co-treated with Benzo(a)pyrene] results in increased expression of ABCB6A mRNA (PMID 35412187)
- [Ethanol co-treated with Benzo(a)pyrene] results in increased expression of ABCC1 mRNA (PMID 35412187)
- [2-methyl-2H-pyrazole-3-carboxylic acid (2-methyl-4-o-tolylazophenyl)amide inhibits the reaction [Ethanol co-treated with Benzo(a)pyrene]] which results in increased expression of ABCG2A mRNA (PMID 35412187)
- [Deferoxamine inhibits the reaction [Ethanol co-treated with Benzo(a)pyrene]] which results in increased expression of ABCG2A mRNA (PMID 35412187)
- [Ethanol co-treated with Benzo(a)pyrene] results in increased expression of ABCG2A mRNA (PMID 35412187)
- [Ethanol co-treated with Benzo(a)pyrene] results in increased expression of ABHD4 mRNA (PMID 35412187)
- [Ethanol co-treated with Benzo(a)pyrene] results in decreased expression of ABRAA mRNA (PMID 35412187)
- [Ethanol co-treated with Benzo(a)pyrene] results in decreased expression of ACE mRNA (PMID 35412187)
- [Ethanol co-treated with Benzo(a)pyrene] results in decreased expression of ACOD1 mRNA (PMID 35412187)
- [Ethanol co-treated with Benzo(a)pyrene] results in increased expression of ACOX1 mRNA (PMID 35412187)
- [Benzo(a)pyrene co-treated with fluoranthene] affects the expression of ACSF2 mRNA (PMID 25412620)
- [Ethanol co-treated with Benzo(a)pyrene] results in decreased expression of ACTR3 mRNA (PMID 35412187)
- [Ethanol co-treated with Benzo(a)pyrene] results in increased expression of ADARB1A mRNA (PMID 35412187)
- [Benzo(a)pyrene co-treated with fluoranthene] affects the expression of ADKB mRNA (PMID 25412620)
- [Ethanol co-treated with Benzo(a)pyrene] results in increased expression of ADM2A mRNA (PMID 35412187)
- [Ethanol co-treated with Benzo(a)pyrene] results in increased expression of AGR1 mRNA (PMID 35412187)
- [Ethanol co-treated with Benzo(a)pyrene] results in decreased expression of AHCYL2A mRNA (PMID 35412187)
- 2-methyl-2H-pyrazole-3-carboxylic acid (2-methyl-4-o-tolylazophenyl)amide inhibits the reaction [Benzo(a)pyrene results in increased activity of AHR protein] (PMID 34597721)
- rhapontigenin inhibits the reaction [Benzo(a)pyrene results in increased activity of AHR protein] (PMID 34597721)
- AHR2 affects the reaction [[Benzo(a)pyrene co-treated with fluoranthene] results in decreased expression of FOS mRNA] (PMID 25412620)
- AHR2 affects the susceptibility to Benzo(a)pyrene (PMID 21964300)
- AHR2 gene mutant form affects the reaction [Benzo(a)pyrene affects the expression of DNMT3BA mRNA] (PMID 28583304)
- AHR2 gene mutant form affects the reaction [Benzo(a)pyrene affects the expression of DNMT3BB.1 mRNA] (PMID 28583304)
- AHR2 gene mutant form affects the reaction [Benzo(a)pyrene affects the expression of DNMT3BB.3 mRNA] (PMID 28583304)
- AHR2 gene mutant form affects the reaction [Benzo(a)pyrene results in decreased expression of DNMT1 mRNA] (PMID 28583304)
- AHR2 gene mutant form affects the reaction [Benzo(a)pyrene results in decreased expression of DNMT3AA mRNA] (PMID 28583304)
- AHR2 gene mutant form affects the reaction [Benzo(a)pyrene results in decreased expression of DNMT3AB mRNA] (PMID 28583304)
- AHR2 gene mutant form affects the reaction [Benzo(a)pyrene results in decreased expression of DNMT3BB.2 mRNA] (PMID 28583304)
- AHR2 protein affects the reaction [Benzo(a)pyrene results in increased expression of CYP1A protein] (PMID 21964300)
- AHR2 results in increased susceptibility to [Benzo(a)pyrene co-treated with fluoranthene] (PMID 25412620)
- [Ethanol co-treated with Benzo(a)pyrene] results in increased expression of AHR2 mRNA (PMID 35412187)
- [benz(a)anthracene co-treated with benzo(k)fluoranthene co-treated with benzo(b)fluoranthene co-treated with chrysene co-treated with Benzo(a)pyrene] results in increased expression of AHRRB mRNA (PMID 27283969)
- [Ethanol co-treated with Benzo(a)pyrene] results in increased expression of ALAS1 mRNA (PMID 35412187)
- [Ethanol co-treated with Benzo(a)pyrene] results in increased expression of ALAS2 mRNA (PMID 35412187)
- [Ethanol co-treated with Benzo(a)pyrene] results in decreased expression of ALPI.2 mRNA (PMID 35412187)
- [Ethanol co-treated with Benzo(a)pyrene] results in increased expression of AND2 mRNA (PMID 35412187)
- [Ethanol co-treated with Benzo(a)pyrene] results in increased expression of AND4 mRNA (PMID 35412187)
- [Ethanol co-treated with Benzo(a)pyrene] results in decreased expression of ANKRD33AA mRNA (PMID 35412187)
- [Ethanol co-treated with Benzo(a)pyrene] results in decreased expression of ANXA3B mRNA (PMID 35412187)
- [Ethanol co-treated with Benzo(a)pyrene] results in increased expression of APOA4B.1 mRNA (PMID 35412187)
- [Ethanol co-treated with Benzo(a)pyrene] results in increased expression of APOA4B.2 mRNA (PMID 35412187)
- [Ethanol co-treated with Benzo(a)pyrene] results in increased expression of APOC1 mRNA (PMID 35412187)
- [Ethanol co-treated with Benzo(a)pyrene] results in increased expression of APOC2 mRNA (PMID 35412187)
- [Ethanol co-treated with Benzo(a)pyrene] results in increased expression of APODB mRNA (PMID 35412187)
- [Ethanol co-treated with Benzo(a)pyrene] results in increased expression of ARG2 mRNA (PMID 35412187)
- [Ethanol co-treated with Benzo(a)pyrene] results in decreased expression of ARID5A mRNA (PMID 35412187)
- [Ethanol co-treated with Benzo(a)pyrene] results in increased expression of ARL3L1 mRNA (PMID 35412187)
- [Ethanol co-treated with Benzo(a)pyrene] results in decreased expression of ARPC1B mRNA (PMID 35412187)
- [Ethanol co-treated with Benzo(a)pyrene] results in increased expression of ARR3A mRNA (PMID 35412187)
- [Ethanol co-treated with Benzo(a)pyrene] results in decreased expression of ASAH2 mRNA (PMID 35412187)
- [Ethanol co-treated with Benzo(a)pyrene] results in increased expression of ASPH mRNA (PMID 35412187)
- [Ethanol co-treated with Benzo(a)pyrene] results in increased expression of ATOX1 mRNA (PMID 35412187)
- [Benzo(a)pyrene co-treated with fluoranthene] results in decreased expression of ATP2A1 mRNA (PMID 25412620)
- [Ethanol co-treated with Benzo(a)pyrene] results in decreased expression of ATP5IF1A mRNA (PMID 35412187)
- [Ethanol co-treated with Benzo(a)pyrene] results in increased expression of ATXN1B mRNA (PMID 35412187)
- 2-methyl-2H-pyrazole-3-carboxylic acid (2-methyl-4-o-tolylazophenyl)amide inhibits the reaction [Benzo(a)pyrene results in decreased expression of AXIN2 mRNA] (PMID 34597721)
- Acetylcysteine inhibits the reaction [Benzo(a)pyrene results in decreased expression of AXIN2 mRNA] (PMID 34597721)
- Resveratrol inhibits the reaction [Benzo(a)pyrene results in decreased expression of AXIN2 mRNA] (PMID 34597721)
- [Ethanol co-treated with Benzo(a)pyrene] results in decreased expression of B2M mRNA (PMID 35412187)
- [Ethanol co-treated with Benzo(a)pyrene] results in increased expression of BAIAP2B mRNA (PMID 35412187)
- [Ethanol co-treated with Benzo(a)pyrene] results in decreased expression of BARX2 mRNA (PMID 35412187)
- 2-methyl-2H-pyrazole-3-carboxylic acid (2-methyl-4-o-tolylazophenyl)amide inhibits the reaction [Benzo(a)pyrene results in increased expression of BAXA mRNA] (PMID 34597721)
- Acetylcysteine inhibits the reaction [Benzo(a)pyrene results in increased expression of BAXA mRNA] (PMID 34597721)
- Resveratrol inhibits the reaction [Benzo(a)pyrene results in increased expression of BAXA mRNA] (PMID 34597721)
- [Ethanol co-treated with Benzo(a)pyrene] results in decreased expression of BHLHE41 mRNA (PMID 35412187)
- [Ethanol co-treated with Benzo(a)pyrene] results in increased expression of BLVRA mRNA (PMID 35412187)
- [Ethanol co-treated with Benzo(a)pyrene] results in increased expression of BLVRB mRNA (PMID 35412187)
- [Ethanol co-treated with Benzo(a)pyrene] results in increased expression of BMAL1B mRNA (PMID 35412187)
- [Benzo(a)pyrene co-treated with fluoranthene] results in decreased expression of BMP4 mRNA (PMID 25412620)
- [Ethanol co-treated with Benzo(a)pyrene] results in decreased expression of C3A.6 mRNA (PMID 35412187)
- [Ethanol co-treated with Benzo(a)pyrene] results in decreased expression of CA15A mRNA (PMID 35412187)
- [Ethanol co-treated with Benzo(a)pyrene] results in decreased expression of CA15C mRNA (PMID 35412187)
- [Ethanol co-treated with Benzo(a)pyrene] results in decreased expression of CA4B mRNA (PMID 35412187)
- [Ethanol co-treated with Benzo(a)pyrene] results in increased expression of CABP1A mRNA (PMID 35412187)
- [Ethanol co-treated with Benzo(a)pyrene] results in increased expression of CABP5B mRNA (PMID 35412187)
- [Ethanol co-treated with Benzo(a)pyrene] results in increased expression of CACNA2D4B mRNA (PMID 35412187)
- [Benzo(a)pyrene co-treated with fluoranthene] results in increased expression of CALB2B mRNA (PMID 25412620)
- [Ethanol co-treated with Benzo(a)pyrene] results in decreased expression of CALCOCO2 mRNA (PMID 35412187)
- [Benzo(a)pyrene co-treated with fluoranthene] results in increased expression of CALCRLA mRNA (PMID 25412620)
- [Ethanol co-treated with Benzo(a)pyrene] results in increased expression of CAMK1DA mRNA (PMID 35412187)
- [Ethanol co-treated with Benzo(a)pyrene] results in increased expression of CAMK1DB mRNA (PMID 35412187)
- 2-methyl-2H-pyrazole-3-carboxylic acid (2-methyl-4-o-tolylazophenyl)amide inhibits the reaction [Benzo(a)pyrene results in increased cleavage of CASP3 protein] (PMID 34597721)
- Acetylcysteine inhibits the reaction [Benzo(a)pyrene results in increased cleavage of CASP3 protein] (PMID 34597721)
- Resveratrol inhibits the reaction [Benzo(a)pyrene results in increased cleavage of CASP3 protein] (PMID 34597721)
- [2-methyl-2H-pyrazole-3-carboxylic acid (2-methyl-4-o-tolylazophenyl)amide inhibits the reaction [Ethanol co-treated with Benzo(a)pyrene]] which results in increased expression of CASP3A mRNA (PMID 35412187)
- [Ethanol co-treated with Benzo(a)pyrene] results in increased expression of CASP3A mRNA (PMID 35412187)
- [Ethanol co-treated with Benzo(a)pyrene] results in increased expression of CASP3B mRNA (PMID 35412187)
- 2-methyl-2H-pyrazole-3-carboxylic acid (2-methyl-4-o-tolylazophenyl)amide inhibits the reaction [Benzo(a)pyrene results in increased cleavage of CASP9 protein] (PMID 34597721)
- Acetylcysteine inhibits the reaction [Benzo(a)pyrene results in increased cleavage of CASP9 protein] (PMID 34597721)
- Resveratrol inhibits the reaction [Benzo(a)pyrene results in increased cleavage of CASP9 protein] (PMID 34597721)
- [Benzo(a)pyrene co-treated with fluoranthene] results in decreased expression of CASQ1B mRNA (PMID 25412620)
- [Ethanol co-treated with Benzo(a)pyrene] results in increased expression of CASTOR1 mRNA (PMID 35412187)
- [Ethanol co-treated with Benzo(a)pyrene] results in increased expression of CAT mRNA (PMID 35412187)
- [Ethanol co-treated with Benzo(a)pyrene] results in increased expression of CBR1 mRNA (PMID 35412187)
- [Ethanol co-treated with Benzo(a)pyrene] results in increased expression of CCDC136A mRNA (PMID 35412187)
- [Ethanol co-treated with Benzo(a)pyrene] results in decreased expression of CCL25A mRNA (PMID 35412187)
- [Ethanol co-treated with Benzo(a)pyrene] results in decreased expression of CCL25B mRNA (PMID 35412187)
- [Ethanol co-treated with Benzo(a)pyrene] results in decreased expression of CCR12A mRNA (PMID 35412187)
- [Ethanol co-treated with Benzo(a)pyrene] results in decreased expression of CD74A mRNA (PMID 35412187)
- [Ethanol co-treated with Benzo(a)pyrene] results in decreased expression of CDC25B mRNA (PMID 35412187)
- [Benzo(a)pyrene co-treated with fluoranthene] results in increased expression of CDH10 mRNA (PMID 25412620)
- [Ethanol co-treated with Benzo(a)pyrene] results in decreased expression of CDKN1A mRNA (PMID 35412187)
- [Ethanol co-treated with Benzo(a)pyrene] results in decreased expression of CEACAM1 mRNA (PMID 35412187)
- [Ethanol co-treated with Benzo(a)pyrene] results in increased expression of CHRND mRNA (PMID 35412187)
- [Ethanol co-treated with Benzo(a)pyrene] results in decreased expression of CIPCA mRNA (PMID 35412187)
- [Ethanol co-treated with Benzo(a)pyrene] results in increased expression of CLDNC mRNA (PMID 35412187)
- [Ethanol co-treated with Benzo(a)pyrene] results in increased expression of CLIP2 mRNA (PMID 35412187)
- [Ethanol co-treated with Benzo(a)pyrene] results in increased expression of CMBL mRNA (PMID 35412187)
- [Ethanol co-treated with Benzo(a)pyrene] results in decreased expression of CMKLR1 mRNA (PMID 35412187)
- [Ethanol co-treated with Benzo(a)pyrene] results in increased expression of COA3A mRNA (PMID 35412187)
- [Ethanol co-treated with Benzo(a)pyrene] results in increased expression of COPZ2 mRNA (PMID 35412187)
- [Ethanol co-treated with Benzo(a)pyrene] results in increased expression of COQ8B mRNA (PMID 35412187)
- [Ethanol co-treated with Benzo(a)pyrene] results in decreased expression of CORO1A mRNA (PMID 35412187)
- [Ethanol co-treated with Benzo(a)pyrene] results in increased expression of CORO2BA mRNA (PMID 35412187)
- [Ethanol co-treated with Benzo(a)pyrene] results in increased expression of CORO2BB mRNA (PMID 35412187)
- [Ethanol co-treated with Benzo(a)pyrene] results in increased expression of COX15 mRNA (PMID 35412187)
- [Ethanol co-treated with Benzo(a)pyrene] results in increased expression of COX17 mRNA (PMID 35412187)
- [Ethanol co-treated with Benzo(a)pyrene] results in increased expression of CPDP mRNA (PMID 35412187)
- [Ethanol co-treated with Benzo(a)pyrene] results in decreased expression of CPO mRNA (PMID 35412187)
- [Ethanol co-treated with Benzo(a)pyrene] results in increased expression of CPT1AB mRNA (PMID 35412187)
- [Ethanol co-treated with Benzo(a)pyrene] results in increased expression of CPT1CB mRNA (PMID 35412187)
- [Ethanol co-treated with Benzo(a)pyrene] results in increased expression of CREB3L3A mRNA (PMID 35412187)
- [Ethanol co-treated with Benzo(a)pyrene] results in increased expression of CRTAC1A mRNA (PMID 35412187)
- [Ethanol co-treated with Benzo(a)pyrene] results in increased expression of CRY1A mRNA (PMID 35412187)
- [Ethanol co-treated with Benzo(a)pyrene] results in increased expression of CRY3A mRNA (PMID 35412187)
- [Ethanol co-treated with Benzo(a)pyrene] results in increased expression of CRY3B mRNA (PMID 35412187)
- [Ethanol co-treated with Benzo(a)pyrene] results in increased expression of CRY5 mRNA (PMID 35412187)
- [Ethanol co-treated with Benzo(a)pyrene] results in increased expression of CRY-DASH mRNA (PMID 35412187)
- [Ethanol co-treated with Benzo(a)pyrene] results in decreased expression of CSF1RA mRNA (PMID 35412187)
- [Benzo(a)pyrene co-treated with fluoranthene] affects the expression of CTNS mRNA (PMID 25412620)
- [Ethanol co-treated with Benzo(a)pyrene] results in decreased expression of CTSBA mRNA (PMID 35412187)
- [Ethanol co-treated with Benzo(a)pyrene] results in increased expression of CTSBB mRNA (PMID 35412187)
- [Ethanol co-treated with Benzo(a)pyrene] results in decreased expression of CTSC mRNA (PMID 35412187)
- [Ethanol co-treated with Benzo(a)pyrene] results in increased expression of CTSL.1 mRNA (PMID 35412187)
- [Ethanol co-treated with Benzo(a)pyrene] results in decreased expression of CTSS2.1 mRNA (PMID 35412187)
- [Ethanol co-treated with Benzo(a)pyrene] results in decreased expression of CTSS2.2 mRNA (PMID 35412187)
- [Ethanol co-treated with Benzo(a)pyrene] results in decreased expression of CXCL32B.1 mRNA (PMID 35412187)
- [Ethanol co-treated with Benzo(a)pyrene] results in decreased expression of CXCL8B.3 mRNA (PMID 35412187)
- [Ethanol co-treated with Benzo(a)pyrene] results in decreased expression of CXL34B.11 mRNA (PMID 35412187)
- [Ethanol co-treated with Benzo(a)pyrene] results in decreased expression of CYBB mRNA (PMID 35412187)
- Benzo(a)pyrene inhibits the reaction [Estradiol results in increased expression of CYP19A1B mRNA] (PMID 17234648)
- Benzo(a)pyrene inhibits the reaction [17alpha-ethynylestr-5(10)-ene-3alpha,17beta-diol results in increased expression of CYP19A2 mRNA] (PMID 15210295)
- 2,2',4,4',5-brominated diphenyl ether inhibits the reaction [Benzo(a)pyrene results in increased activity of CYP1A protein] (PMID 27343407)
- [2-methyl-2H-pyrazole-3-carboxylic acid (2-methyl-4-o-tolylazophenyl)amide inhibits the reaction [Ethanol co-treated with Benzo(a)pyrene]] which results in increased expression of CYP1A mRNA (PMID 35412187)
- alpha-naphthoflavone promotes the reaction [Benzo(a)pyrene results in increased expression of CYP1A mRNA] (PMID 20615557)
- arsenite inhibits the reaction [Benzo(a)pyrene results in increased activity of CYP1A protein] (PMID 20547244)
- arsenite inhibits the reaction [Benzo(a)pyrene results in increased expression of CYP1A mRNA] (PMID 20547244)
- [benz(a)anthracene co-treated with benzo(k)fluoranthene co-treated with benzo(b)fluoranthene co-treated with chrysene co-treated with Benzo(a)pyrene] results in increased expression of CYP1A mRNA (PMID 27283969)
- [Benzo(a)pyrene co-treated with fluoranthene] affects the expression of CYP1A mRNA (PMID 25412620)
- CYP1A protein affects the metabolism of Benzo(a)pyrene (PMID 15522429, 20599672)
- CYP1A protein results in decreased susceptibility to Benzo(a)pyrene (PMID 32360973)
